# TPP regulon

Organism: Streptococcus dysgalactiae subsp. equisimilis GGS_124
Source: RegPrecise 3
Regulator type: RNA regulatory element
Size: 1 genes in 1 operons
Method: comparative genomics reconstruction; positions are relative to the first gene's start codon

Regulated operons:
- thiT. Element: ATGATTCACAAAGGA... at -112 (score 67.7). Genes: thiT (SDEG_0615): Substrate-specific component ThiT of thiamin ECF transporter.

Biological process: Thiamine biosynthesis
Effector: Thiamine pyrophosphate
Regulator family: RF00059
Regulog: TPP - Streptococcaceae
